cypermethrin
Mesocricetus auratus, Comparative Toxicogenomics Database, MeSH C017160

Cypermethrin results in increased phosphorylation of protein:
- ADRA1B (PMID 10683197)

Cypermethrin results in increased expression of protein:
- HSPA5 (PMID 15494209)
